Pathway: lipid IV(A) biosynthesis
Organism: Actinobacillus pleuropneumoniae serotype 5b (strain L20)

Class: Glycolipid biosynthesis

Sub-pathway: lipid IV(A) from (3R)-3-hydroxytetradecanoyl-[acyl-carrier-protein] and UDP-N-acetyl-alpha-D-glucosamine
Step 1 of 6: Acyl-[acyl-carrier-protein]--UDP-N-acetylglucosamine O-acyltransferase, gene lpxA (APL_0407), UniProt A3MZC5, EC 2.3.1.129
  a (3R)-hydroxyacyl-[ACP] + UDP-N-acetyl-alpha-D-glucosamine = a UDP-3-O-[(3R)-3-hydroxyacyl]-N-acetyl-alpha-D-glucosamine + holo-[ACP] [RHEA:67812]
  Location: Cytoplasm
  Evidence for the pathway: by sequence model
Step 2 of 6: UDP-3-O-acyl-N-acetylglucosamine deacetylase, gene lpxC (APL_0024), UniProt A3MY96, EC 3.5.1.108
  a UDP-3-O-[(3R)-3-hydroxyacyl]-N-acetyl-alpha-D-glucosamine + H2O = a UDP-3-O-[(3R)-3-hydroxyacyl]-alpha-D-glucosamine + acetate [RHEA:67816]
  Cofactors: Zn(2+)
  Function: Catalyzes the hydrolysis of UDP-3-O-myristoyl-N-acetylglucosamine to form UDP-3-O-myristoylglucosamine and acetate, the committed step in lipid A biosynthesis.
  Evidence for the pathway: by sequence model
Step 6 of 6: Tetraacyldisaccharide 4'-kinase, gene lpxK (APL_1278), UniProt A3N1S8, EC 2.7.1.130
  a lipid A disaccharide + ATP = a lipid IVA + ADP + H(+) [RHEA:67840]
  Function: Transfers the gamma-phosphate of ATP to the 4'-position of a tetraacyldisaccharide 1-phosphate intermediate (termed DS-1-P) to form tetraacyldisaccharide 1,4'-bis-phosphate (lipid IVA).
  Evidence for the pathway: by sequence model
